MNXR167463: reaction in the MetaNetX namespace

Reaction: (9Z)-octadecenoate (MNXM1364393) + 1-(9Z)-octadecenoyl-3-hexadecanoyl-sn-glycerol (MNXM146038) + H(+) (MNXM1) = 1,2-di-(9Z)-octadecenoyl-3-hexadecanoyl-sn-glycerol (MNXM728552) + H2O (WATER)
Mass and charge balanced.

The same reaction in each source database:
- Rhea 38423: 1,2-di-(9Z)-octadecenoyl-3-hexadecanoyl-sn-glycerol + H2O = 1-(9Z)-octadecenoyl-3-hexadecanoyl-sn-glycerol + (9Z)-octadecenoate + H(+)
